Relations of Homo sapiens MIR22HG in Comparative Toxicogenomics Database, through Pathway Commons
Gene-to-gene relations here were derived automatically, often by joining two papers through a shared chemical. They need not mean that one gene acts on the other.

MIR22HG has its expression controlled by NOG [PMID 27188386].
MIR22HG is affected by 17beta-estradiol [PMID 31614463]; 17beta-hydroxy-5alpha-androstan-3-one [PMID 29581250]; 2,3,7,8-tetrachlorodibenzodioxine [PMID 20106945, 21632981]; Arsenic [PMID 32525701]; Copper [PMID 20971185]; Silver [PMID 26014281]; Zinc deficiency [PMID 18593933]; acetaldehyde [PMID 23416264]; acrolein [PMID 32699268]; acrylamide [PMID 32763439]; aflatoxin B1 [PMID 21641981, 27153756]; all-trans-retinoic acid [PMID 16249480, 21934132]; alpha-pinene [PMID 32699268]; ampicillin [PMID 21632981]; aristolochic acid A [PMID 33212167]; benzene [PMID 15929907, 19162166]; benzo[a]pyrene [PMID 20106945, 21632981, 22316170, 26238291]; bisphenol A [PMID 30903817]; calcitriol [PMID 21592394]; cisplatin [PMID 19561079, 21603599, 24036268, 27392435]; cobalt dichloride [PMID 19376846, 22941251]; copper(II) sulfate [PMID 19549813]; crocidolite asbestos [PMID 18687144]; curcumin [PMID 17999991]; cycloheximide [PMID 24036268].
MIR22HG is affected by cyclosporin A [PMID 20106945, 21632981, 22147139]; cylindrospermopsin [PMID 24921660]; cytarabine [PMID 21198554]; diazinon [PMID 22964155]; dorsomorphin [PMID 27188386]; formaldehyde [PMID 20655997]; hydrogen peroxide [PMID 20044591]; leflunomide [PMID 28988120]; mercury dibromide [PMID 26272509, 27188386]; methylmercury chloride [PMID 28001369]; nickel atom [PMID 25583101]; ozone [PMID 32699268]; p-chloromercuribenzoic acid [PMID 26272509, 27188386]; panobinostat [PMID 26272509, 27188386]; phenylmercury acetate [PMID 26272509, 27188386]; quercetin [PMID 21632981]; rotenone [PMID 29955902]; sodium arsenite [PMID 28595984, 34032870]; testosterone [PMID 21592394]; thapsigargin [PMID 22378314]; torcetrapib [PMID 23228038]; trichostatin A [PMID 26272509, 27188386]; tris(2-butoxyethyl) phosphate [PMID 29024780]; tunicamycin [PMID 22378314]; valproic acid [PMID 23179753, 24383497, 26272509, 27188386, 28001369].
MIR22HG is affected by volatile organic compound [PMID 32699268]; vorinostat [PMID 26272509]; zoledronic acid [PMID 24714768].